# 2-(Hydroxymethyl)-4-oxobutanoate
KEGG compound C04106
Also called: alpha-Hydroxymethyl succinate semialdehyde; 2-Hydroxymethyl succinate semialdehyde

Properties
* Formula: C5H8O4
* Exact mass: 132.0423
* Mol weight: 132.11

Reactions
* 2-(Hydroxymethyl)-3-(acetamidomethylene)succinate + 2 H2O <=> Acetate + 2-(Hydroxymethyl)-4-oxobutanoate + Ammonia + CO2 (R04397, EC 3.5.1.66)

Pathways
* Vitamin B6 metabolism (map00750)

Cross-references
* PubChem: 6797
* ChEBI: 17413
* J-GLOBAL: J2.362.074J
